A compound

[Properties]
* Formula: C15H12O6
* Exact mass: 288.0634
* Mol weight: 288.25

[Classification]
* Lipids > PK  Polyketides > PK13 Aromatic polyketides > PK1306 Dibenzofurans, griseofulvins, dibenzopyrans and xanthones
* Phytochemical compounds > Polyketides > Pyrones > Xanthenes

This compound is Gentiacaulein.
KEGG compound C10064
Also called: 2,8-Dihydroxy-1,6-dimethoxyxanthone

[Cross-references]
* CAS: 15402-27-4
* PubChem: 12250
* ChEBI: 5313
* KNApSAcK: C00002952
* J-GLOBAL: J14.321I
